Pathway figure: Silymarin constrains diacetyl-prompted oxidative stress and neuroinflammation in rats: involvements of Dyn/GDNF and MAPK signaling pathway
Paper: Silymarin constrains diacetyl-prompted oxidative stress and neuroinflammation in rats: involvements of Dyn/GDNF and MAPK signaling pathway. Manar Mohammed El Tabaa, et al. Inflammopharmacology. 2022;30(3):961-980. PMC9135832, F12

Caption: A schematic diagram showing the Sily-dependent protective and therapeutic strategies for DA-induced neuroinflammation. Following DA exposure, Sily may protect neurons against the DA-associated oxidative and inflammatory processes, as follows: (i) reducing ROS formation, (ii) boosting IL-10 secretion that initiates the M2 neuroprotective state either directly or indirectly by increasing CRF release, which then liberates Dyn and, as a consequence, promotes GDNF synthesis, (iii) blocking IFN-γ-mediated M1 neurotoxic state production and, as a result, inflammatory mediators release (TNF–α, IL-1β, and NO), as well as AChE activity, (v) depressing EGFR phosphorylation and, thereby, GFAP expression, and (vi) prohibiting the phosphorylation of ERK1/2, JNK, and p38 MAPK. AChE Acetylcholinesterase, CRF Corticotropin releasing factor, Dyn Dynorphin, EGFR Epidermal growth factor receptor, GDNF Glial cell line-derived neurotrophic factor, GFAP Glial fibrillary acidic protein, IFN-γ Interferon-γ, IL-1β Interleukin-1 beta, IL-10 Interleukin-10, MAPKs Mitogen-activated protein kinases, NO Nitric oxide, ROS Reactive oxygen species, TNFα Tumor necrosis factor alpha
